Organism: Saccharomyces cerevisiae (strain RM11-1a) (Baker's yeast)

Member: Phosphatidylethanolamine N-methyltransferase, gene CHO2, UniProt B3LI73, EC 2.1.1.17
  a 1,2-diacyl-sn-glycero-3-phosphoethanolamine + S-adenosyl-L-methionine = a 1,2-diacyl-sn-glycero-3-phospho-N-methylethanolamine + S-adenosyl-L-homocysteine + H(+) [RHEA:11164]
  Location: Endoplasmic reticulum membrane; Multi-pass membrane protein
  Evidence for the pathway: by sequence model

Pathway: phosphatidylcholine biosynthesis (phospholipid metabolism) in Saccharomyces cerevisiae (strain RM11-1a) (Baker's yeast).
